# SLC20A1
Type: protein
Organism: Homo sapiens
Identifier: Q8WUM9
Protein name: Sodium-dependent phosphate transporter 1

Curated causal relations that act on it:
1. TGFB1 (Transforming growth factor beta-1 proprotein) increases the expression of SLC20A1 by transcriptional regulation (indirect).
  Evidence (PMID 20930330; Homo sapiens, chondrocyte): TGF-β1 was shown to stimulate ANK and PC-1 expression in articular chondrocytes, and subsequent ePPi level, as well as to increase ePi uptake by inducing PiT-1 expression in a chondrogenic cell line.